A compound

[Reactions]
  Isatin + H2O <=> this compound (R11181, EC 3.5.2.20)

Name of this compound: Isatinate
KEGG compound C21155
